MNXR97531: Dimethyl sulfoxide reductase (Demethylmenaquinol 8)

Reaction: 2-demethylmenaquinone-8 + dimethyl sulfide + H2O = 2-demethylmenaquinol-8 + dimethyl sulfoxide
Mass and charge balanced.
Compounds:
- 2-demethylmenaquinone-8 (MNXM2178; chebi:48455), C50H70O2, charge 0, SMILES CC(C)=CCC/C(C)=C/CC/C(C)=C/CC/C(C)=C/CC/C(C)=C/CC/C(C)=C/CC/C(C)=C/CC/C(C)=C/CC1=CC(=O)C2=CC=CC=C2C1=O
- dimethyl sulfide (MNXM444; chebi:17437), C2H6S, charge 0, SMILES CSC
- H2O (WATER; mnx:WATER), H2O, charge 0, SMILES [H]O[H]
- 2-demethylmenaquinol-8 (MNXM558; chebi:61873), C50H72O2, charge 0, SMILES CC(C)=CCC/C(C)=C/CC/C(C)=C/CC/C(C)=C/CC/C(C)=C/CC/C(C)=C/CC/C(C)=C/CC/C(C)=C/CC1=CC(O)=C2C=CC=CC2=C1O
- dimethyl sulfoxide (MNXM745; chebi:28262), C2H6OS, charge 0, SMILES CS(C)=O

The same reaction in each source database:
- BiGG DMSOR2 (Dimethyl sulfoxide reductase (Demethylmenaquinol 8)): 2-Demethylmenaquinone 8 + Dimethyl sulfide + H2O H2O = 2-Demethylmenaquinol 8 + Dimethyl sulfoxide
- Rhea 30587: 2-demethylmenaquinol-8 + dimethyl sulfoxide = 2-demethylmenaquinone-8 + dimethyl sulfide + H2O
- ModelSEED rxn08356 (Dimethyl sulfoxide reductase (Demethylmenaquinol 8); DMSOR2): DMSO + 2-Demethylmenaquinol 8 = H2O + Methyl sulfide + 2-Demethylmenaquinone 8
